OptFlux repository model iJK849: first commited step for pyrimidines
Organism: an organism that the file does not name
1 reaction.

1. CPSII_NH3
   2 ATP C10H12N5O13P3 + gln + Ammonia + H2O → glu + 2 ADP C10H12N5O10P2 + Phosphate + carbmylp + 4 H+  (cytosol) Closed in the default model.